Enzymes in the galactose metabolic pathway in apical and mature leaves responded differentially to changing environments at two time points (morning, A and midday, G)
Analysis of transcriptional response to heat stress in Rhazya stricta. Abdullah Y. Obaid, et al. BMC Plant Biol. 2016;16:252. PMC5109689, F4

Enzymes in the galactose metabolic pathway in apical and mature leaves responded differentially to changing environments at two time points (morning, A and midday, G). Upregulated (activated) in apical leaves (blue), upregulated in mature leaves (red), downregulated (repressed) in apical leaves (orange box), downregulated in mature leaves (green box)
